# His_leader regulon

Organism: Shewanella sp MR-4
Source: RegPrecise 3
Regulator type: RNA regulatory element
Size: 8 genes in 1 operons
Method: comparative genomics reconstruction; positions are relative to the first gene's start codon

Regulated operons:
Operon hisG-hisD-hisC-hisB-hisH-hisA-hisF-hisI
  Element: ACCATCATCACCACC... at -172 (score 40.8)
  hisG (Shewmr4_1800): ATP phosphoribosyltransferase (EC 2.4.2.17)
  hisD (Shewmr4_1799): Histidinol dehydrogenase (EC 1.1.1.23)
  hisC (Shewmr4_1798): Histidinol-phosphate aminotransferase (EC 2.6.1.9)
  hisB (Shewmr4_1797): Histidinol-phosphatase (EC 3.1.3.15) / Imidazoleglycerol-phosphate dehydratase (EC 4.2.1.19)
  hisH (Shewmr4_1796): Imidazole glycerol phosphate synthase amidotransferase subunit (EC 2.4.2.-)
  hisA (Shewmr4_1795): Phosphoribosylformimino-5-aminoimidazole carboxamide ribotide isomerase (EC 5.3.1.16)
  hisF (Shewmr4_1794): Imidazole glycerol phosphate synthase cyclase subunit (EC 4.1.3.-)
  hisI (Shewmr4_1793): Phosphoribosyl-AMP cyclohydrolase (EC 3.5.4.19) / Phosphoribosyl-ATP pyrophosphatase (EC 3.6.1.31)

Biological process: Histidine biosynthesis
Regulator family: RF00514
Regulog: His_leader - Shewanellaceae
